DFP3 (SGD:S000000600)
Organism: Saccharomyces cerevisiae S288C
Type: Gene Ontology causal activity model

Annotated activities:
- DFP3 has no recorded biological process [no data found: GO_REF:0000015]
- DFP3 has no recorded molecular function [no data found: GO_REF:0000015]
Other statements:
- DFP3 (located in cell periphery) [high throughput direct assay: PMID 26928762]
- DFP3 (located in fungal-type vacuole) [high throughput direct assay: PMID 26928762]